Caption: JNK signaling pathways and functions in the nucleus and cytoplasm of spinal cord neurons. JNK pathways are activated by different anti- or pro-apoptotic signals such as extracellular (e.g., inflammatory signals, pathogens, developmental factors, and neurotransmitters) as well as intracellular (e.g., oxidative stress, and DNA damage) stimuli that converge on the three JNK isoforms and promote JNK pleiotropic functions (physiological vs. stress-inducible): they can translocate in the nucleus and in mitochondria, or remain into the cytoplasm. JNKs phosphorylate a variety of cytoplasmic as well as nuclear substrates, can trigger the programmed cell death, promote a wide range of functional roles in brain development (e.g., cell migration, axonal guidance, neurite formation, and outgrowth) and in nerve regeneration. Abbreviations: JNK, c-Jun amino-terminal kinase; MKK4/7, mitogen-activated protein kinase kinase 4/7; PCD, programmed cell death, TFs, transcription factors.
Paper: JNK Signaling Pathway Involvement in Spinal Cord Neuron Development and Death. Roberta Schellino, et al. Cells. 2019 Dec;8(12):1576. PMC6953032, F1
Pathway figure: JNK signaling pathways and functions in the nucleus and cytoplasm of spinal cord neurons
